Reaction: pentanoyl-CoA + FAD = FADH2 + trans-pent-2-enoyl-coa
Not balanced or not checked.

The same reaction in each source database:
- SABIO-RK: FAD + Pentanoyl-CoA = FADH2 + trans-Pent-2-enoyl-CoA
- ModelSEED: FAD + Pentanoyl-CoA = FADH2 + trans-pent-2-enoyl-coa

Names: acyl-coa dehydrogenase (c5:0); C5:0-COA-DEHYDROGENASE-RXN; short-chain acyl-CoA dehydrogenase; isovaleryl-CoA dehydrogenase; medium-chain acyl-CoA dehydrogenase
EC numbers: 1.3.8.1 (short-chain acyl-CoA dehydrogenase); 1.3.8.4 (isovaleryl-CoA dehydrogenase); 1.3.8.7 (medium-chain acyl-CoA dehydrogenase)
Source identifiers: SABIO-RK 11498, ModelSEED rxn12286
MetaNetX MNXR151494
